iEcSMS35_1347: genome-scale metabolic model of Escherichia coli SMS-3-5
A model in the BiGG Models knowledgebase.

The model has 2746 reactions, 1947 metabolites and 1346 genes. Metabolites by compartment: cytosol 1090, periplasm 472, extracellular space 385.

Subsystems (reactions, genes):
- Extracellular exchange: 384, 0
- Transport, Inner Membrane: 333, 246
- Transport, Outer Membrane Porin: 271, 7
- Glycerophospholipid Metabolism: 246, 24
- Cofactor and Prosthetic Group Biosynthesis: 228, 180
- Alternate Carbon Metabolism: 189, 164
- Nucleotide Salvage Pathway: 140, 77
- Cell Envelope Biosynthesis: 133, 50
- Inorganic Ion Transport and Metabolism: 117, 78
- Lipopolysaccharide Biosynthesis / Recycling: 56, 43
- Membrane Lipid Metabolism: 52, 15
- Oxidative Phosphorylation: 50, 93
- Transport, Outer Membrane: 46, 24
- Arginine and Proline Metabolism: 41, 40
- Murein Recycling: 38, 29
- Unassigned: 27, 34
- Purine and Pyrimidine Biosynthesis: 26, 22
- Tyrosine, Tryptophan, and Phenylalanine Metabolism: 23, 24
- tRNA Charging: 22, 23
- Glycolysis/Gluconeogenesis: 22, 32
- Reactions with no subsystem: 21, 22
- Transport Outer Membrane Porin: 20, 5
- Threonine and Lysine Metabolism: 19, 19
- Valine, Leucine, and Isoleucine Metabolism: 16, 15
- Murein Biosynthesis: 15, 10
- Transport: 15, 14
- Citric Acid Cycle: 14, 21
- Cysteine Metabolism: 14, 25
- Methionine Metabolism: 14, 13
- Glycine and Serine Metabolism: 14, 14
- Pentose Phosphate Pathway: 12, 13
- Pyruvate Metabolism: 11, 38
- Alanine and Aspartate Metabolism: 10, 13
- Nitrogen Metabolism: 10, 15
- Histidine Metabolism: 10, 9
- Methylglyoxal Metabolism: 9, 8
- Folate Metabolism: 9, 10
- Anaplerotic Reactions: 8, 10
- Transport Inner Membrane: 8, 6
- Lipopolysaccharide Biosynthesis,  Recycling: 8, 4
- Intracellular demand: 7, 0
- Glutamate Metabolism: 6, 10
- Biomass and maintenance functions: 4, 2
- Glyoxylate Metabolism: 4, 4
- Exchange: 4, 5
- Lysine Metabolism: 3, 3
- Transport; Inner Membrane: 3, 0
- Alternate Carbon source: 3, 5
- penicillin breakdown: 2, 4
- Lipopolysaccharide Biosynthesis Recycling: 2, 6
- Transport Outer Membrane: 1, 5
- Histidine metabolism: 1, 0
- Translation: 1, 1
- Tryptophan metabolism: 1, 1
- Aromatic Acid Breakdown: 1, 4
- Benzoate degradation: 1, 1
- purine metabolism: 1, 1

Biomass reaction E. coli biomass objective function (iJO1366) - WT - with 53.95 GAM estimate: 0.000223 10-Formyltetrahydrofolate [cytosol] + 0.000223 2-Demethylmenaquinol 8 [cytosol] + 2.5e-05 [2Fe-2S] iron-sulfur cluster [cytosol] + 0.000248 [4Fe-4S] iron-sulfur cluster [cytosol] + 0.000223 5-Methyltetrahydrofolate [cytosol] + 0.000279 Acetyl-CoA [cytosol] + 0.000223 Adenosylcobalamin [cytosol] + 0.499149 L-Alanine [cytosol] + 0.000223 S-Adenosyl-L-methionine [cytosol] + 0.28742 L-Arginine [cytosol] + 0.234232 L-Asparagine [cytosol] + 0.234232 L-Aspartate [cytosol] + 54.12 ATP [cytosol] + 0.000116 Bis-molybdopterin guanine dinucleotide [cytosol] + 2e-06 Biotin [cytosol] + 0.004952 Calcium [cytosol] + 0.000223 Chorismate [cytosol] + 0.004952 Chloride [cytosol] + 0.002944 Cardiolipin (tetrahexadecanoyl, n-C16:0) [periplasm] + 0.00229 Cardiolipin (tetrahexadec-9-enoyl, n-C16:1) [periplasm] + 0.00118 Cardiolipin (tetraoctadec-11-enoyl, n-C18:1) [periplasm] + 0.000168 Coenzyme A [cytosol] + 2.4e-05 Co2+ [cytosol] + 0.008151 Core oligosaccharide lipid A [extracellular space] + 0.129799 CTP [cytosol] + 0.000674 Copper [cytosol] + 0.088988 L-Cysteine [cytosol] + 0.024805 DATP [cytosol] + 0.025612 DCTP [cytosol] + 0.025612 DGTP [cytosol] + 0.024805 DTTP [cytosol] + 0.000223 Enterochelin [cytosol] + 0.000223 Flavin adenine dinucleotide oxidized [cytosol] + 0.006388 Fe2+ [cytosol] + 0.007428 Iron (Fe3+) [cytosol] + 0.255712 L-Glutamine [cytosol] + 0.255712 L-Glutamate [cytosol] + 0.595297 Glycine [cytosol] + 0.154187 Glycogen [cytosol] + 0.000223 Reduced glutathione [cytosol] + 0.209121 GTP [cytosol] + 48.7529 H2O [cytosol] + 0.000223 Heme O [cytosol] + 0.092056 L-Histidine [cytosol] + 0.282306 L-Isoleucine [cytosol] + 0.18569 Potassium [cytosol] + 0.437778 L-Leucine [cytosol] + 3e-06 Lipoate (protein bound) [cytosol] + 0.333448 L-Lysine [cytosol] + 3.1e-05 Malonyl CoA [cytosol] + 0.149336 L-Methionine [cytosol] + 0.008253 Magnesium [cytosol] + 0.000223 5,10-Methylenetetrahydrofolate [cytosol] + 0.000658 Manganese [cytosol] + 7e-06 Molybdate [cytosol] + 7e-06 Molybdopterin cytosine dinucleotide [cytosol] + 7e-06 Molybdopterin guanine dinucleotide [cytosol] + 0.000223 Menaquinol 8 [cytosol] + 0.001345 Two linked disacharide tripeptide murein units (uncrosslinked, middle of chain) [periplasm] + 0.000605 Two disacharide linked murein units, tripeptide crosslinked tetrapeptide (A2pm->D-ala) (middle of chain) [periplasm] + 0.005381 Two linked disacharide tetrapeptide murein units (uncrosslinked, middle of chain) [periplasm] + 0.005448 Two disacharide linked murein units, tetrapeptide corsslinked tetrapeptide (A2pm->D-ala) (middle of chain) [periplasm] + 0.000673 Three disacharide linked murein units (tetrapeptide crosslinked tetrapeptide (A2pm->D-ala) & tetrapeptide corsslinked tetrapeptide (A2pm->D-ala)) (middle of chain) [periplasm] + 0.001787 Nicotinamide adenine dinucleotide [cytosol] + 4.5e-05 Nicotinamide adenine dinucleotide - reduced [cytosol] + 0.000112 Nicotinamide adenine dinucleotide phosphate [cytosol] + 0.000335 Nicotinamide adenine dinucleotide phosphate - reduced [cytosol] + 0.012379 Ammonium [cytosol] + 0.000307 Nickel [cytosol] + 0.012366 Phosphatidylethanolamine (dihexadecanoyl, n-C16:0) [cytosol] + 0.031798 Phosphatidylethanolamine (dihexadecanoyl, n-C16:0) [periplasm] + 0.009618 Phosphatidylethanolamine (dihexadec-9enoyl, n-C16:1) [cytosol] + 0.024732 Phosphatidylethanolamine (dihexadec-9enoyl, n-C16:1) [periplasm] + 0.004957 Phosphatidylethanolamine (dioctadec-11-enoyl, n-C18:1) [cytosol] + 0.012747 Phosphatidylethanolamine (dioctadec-11-enoyl, n-C18:1) [periplasm] + 0.005707 Phosphatidylglycerol (dihexadecanoyl, n-C16:0) [cytosol] + 0.004892 Phosphatidylglycerol (dihexadecanoyl, n-C16:0) [periplasm] + 0.004439 Phosphatidylglycerol (dihexadec-9-enoyl, n-C16:1) [cytosol] + 0.003805 Phosphatidylglycerol (dihexadec-9-enoyl, n-C16:1) [periplasm] + 0.002288 Phosphatidylglycerol (dioctadec-11-enoyl, n-C18:1) [cytosol] + 0.001961 Phosphatidylglycerol (dioctadec-11-enoyl, n-C18:1) [periplasm] + 0.180021 L-Phenylalanine [cytosol] + 0.000223 Protoheme [cytosol] + 0.214798 L-Proline [cytosol] + 0.03327 Putrescine [cytosol] + 0.000223 Pyridoxal 5'-phosphate [cytosol] + 0.000223 Ubiquinol-8 [cytosol] + 0.000223 Riboflavin [cytosol] + 0.209684 L-Serine [cytosol] + 0.000223 Siroheme [cytosol] + 0.004126 Sulfate [cytosol] + 0.006744 Spermidine [cytosol] + 9.8e-05 Succinyl-CoA [cytosol] + 0.000223 5,6,7,8-Tetrahydrofolate [cytosol] + 0.000223 Thiamine diphosphate [cytosol] + 0.246506 L-Threonine [cytosol] + 0.055234 L-Tryptophan [cytosol] + 0.133993 L-Tyrosine [cytosol] + 5.5e-05 Undecaprenyl diphosphate [cytosol] + 0.140101 UTP [cytosol] + 0.411184 L-Valine [cytosol] + 0.000324 Zinc [cytosol] => 53.95 ADP [cytosol] + 53.95 H+ [cytosol] + 53.9459 Phosphate [cytosol] + 0.749831 Diphosphate [cytosol]

Biomass reaction E. coli biomass objective function (iJO1366) - core - with 53.95 GAM estimate: 0.000223 10-Formyltetrahydrofolate [cytosol] + 2.6e-05 [2Fe-2S] iron-sulfur cluster [cytosol] + 0.000223 2-Octaprenyl-6-hydroxyphenol [cytosol] + 0.00026 [4Fe-4S] iron-sulfur cluster [cytosol] + 0.513689 L-Alanine [cytosol] + 0.000223 S-Adenosyl-L-methionine [cytosol] + 0.295792 L-Arginine [cytosol] + 0.241055 L-Asparagine [cytosol] + 0.241055 L-Aspartate [cytosol] + 54.1248 ATP [cytosol] + 0.000122 Bis-molybdopterin guanine dinucleotide [cytosol] + 2e-06 Biotin [cytosol] + 0.005205 Calcium [cytosol] + 0.005205 Chloride [cytosol] + 0.000576 Coenzyme A [cytosol] + 2.5e-05 Co2+ [cytosol] + 0.133508 CTP [cytosol] + 0.000709 Copper [cytosol] + 0.09158 L-Cysteine [cytosol] + 0.026166 DATP [cytosol] + 0.027017 DCTP [cytosol] + 0.027017 DGTP [cytosol] + 0.026166 DTTP [cytosol] + 0.000223 Flavin adenine dinucleotide oxidized [cytosol] + 0.006715 Fe2+ [cytosol] + 0.007808 Iron (Fe3+) [cytosol] + 0.26316 L-Glutamine [cytosol] + 0.26316 L-Glutamate [cytosol] + 0.612638 Glycine [cytosol] + 0.215096 GTP [cytosol] + 48.6015 H2O [cytosol] + 0.094738 L-Histidine [cytosol] + 0.290529 L-Isoleucine [cytosol] + 0.195193 Potassium [cytosol] + 0.019456 KDO(2)-lipid IV(A) [extracellular space] + 0.450531 L-Leucine [cytosol] + 0.343161 L-Lysine [cytosol] + 0.153686 L-Methionine [cytosol] + 0.008675 Magnesium [cytosol] + 0.000223 5,10-Methylenetetrahydrofolate [cytosol] + 0.000691 Manganese [cytosol] + 7e-06 Molybdate [cytosol] + 0.013894 Two disacharide linked murein units, pentapeptide crosslinked tetrapeptide (A2pm->D-ala) (middle of chain) [periplasm] + 0.001831 Nicotinamide adenine dinucleotide [cytosol] + 0.000447 Nicotinamide adenine dinucleotide phosphate [cytosol] + 0.013013 Ammonium [cytosol] + 0.000323 Nickel [cytosol] + 0.017868 Phosphatidylethanolamine (dihexadecanoyl, n-C16:0) [cytosol] + 0.045946 Phosphatidylethanolamine (dihexadecanoyl, n-C16:0) [periplasm] + 0.054154 Phosphatidylethanolamine (dihexadec-9enoyl, n-C16:1) [cytosol] + 0.02106 Phosphatidylethanolamine (dihexadec-9enoyl, n-C16:1) [periplasm] + 0.185265 L-Phenylalanine [cytosol] + 0.000223 Protoheme [cytosol] + 0.221055 L-Proline [cytosol] + 0.000223 Pyridoxal 5'-phosphate [cytosol] + 0.000223 Riboflavin [cytosol] + 0.215792 L-Serine [cytosol] + 0.000223 Siroheme [cytosol] + 0.004338 Sulfate [cytosol] + 0.000223 5,6,7,8-Tetrahydrofolate [cytosol] + 0.000223 Thiamine diphosphate [cytosol] + 0.253687 L-Threonine [cytosol] + 0.056843 L-Tryptophan [cytosol] + 0.137896 L-Tyrosine [cytosol] + 5.5e-05 Undecaprenyl diphosphate [cytosol] + 0.144104 UTP [cytosol] + 0.423162 L-Valine [cytosol] + 0.000341 Zinc [cytosol] => 53.95 ADP [cytosol] + 53.95 H+ [cytosol] + 53.9457 Phosphate [cytosol] + 0.773903 Diphosphate [cytosol]